SynGO synapse annotation of Syn1
Organism: Rattus norvegicus
Type: Gene Ontology causal activity model
Rationale: Fig. 8b shows the ultrastructural localization of Synapsin I as SV-associated protein by silver-enhanced immunogold labelling. 18/01/2021 Dnyanada: The paper does not comment on the specificity of the anti-SV2 antibody used in the study.. Experimental description: "Preparation of rat dissociated hippocampal neuronalcultures", p. 2
Gene products: Syn1

Annotated activities:
1. activity of Syn1 [cell-based assay, electron microscopy, immunodetection assay: PMID 31959215]
   occurs in: extrinsic component of synaptic vesicle membrane (part of hippocampal formation) [PMID 31959215]